Reaction: estradiol-17alpha:NADP+ 16-oxidoreductase
KEGG reaction R02349

## Equation
Estradiol-17alpha + NADP+ <=> Estrone + NADPH + H+

## Compounds
  NADPH (C00005, C21H30N7O17P3)
  NADP+ (C00006, C21H29N7O17P3)
  H+ (C00080, H)
  Estrone (C00468, C18H22O2)
  Estradiol-17alpha (C02537, C18H24O2)

## Substrate-product pairs
  NADPH / NADP+ (RC00001)
  Estrone / Estradiol-17alpha (RC00127)

## Pathways
  Steroid hormone biosynthesis (map00140)

## Enzymes
  estradiol 17alpha-dehydrogenase (EC 1.1.1.148)

## Comment
  NAD+ (see R02347)

## Cross-references
  RHEA: 16708
